chanoclavin (cpd23371) in ModelSEED biochemistry

formula C16H21N2O, charge 1, mass 256.0; SMILES C[NH2+][C@@H]1Cc2c[nH]c3cccc(c23)[C@H]1/C=C(\C)CO; InChIKey SAHHMCVYMGARBT-HEESEWQSSA-O

Synonyms: (6R,7R)-7-[(1E)-3-hydroxy-2-methylprop-1-en-1-yl]-N-methyl-2-azatricyclo[6.3.1.04,12]dodeca-1(12),3,8,10-tetraen-6-aminium; chanoclavine 1; chanoclavine-I; isochanoclavin

MetaCyc CPD-12356

Formed in:
- 4-DMA L-abrine <=> chanoclavin (rxn21772)
- H2O + 2 H+ + 2 Acceptor + 4-DMA L-abrine <=> CO2 + chanoclavin + 2 Donor-H2 (rxn47523)
Consumed in:
- chanoclavin => H2O + Agroclavine (rxn21773)
- NAD + chanoclavin <=> NADH + H+ + Chanoclavine-I aldehyde (rxn43395, EC 1.1.1.332)